Caption: The proposed metabolic pathway of TB-II in rat [].
Paper: Recent Advances in Biotransformation of Saponins. Yi He, et al. Molecules. 2019 Jul;24(13):2365. PMC6650892, F16
Pathway figure: The proposed metabolic pathway of TB-II in rat
